Somatrem (USAN)
KEGG drug D05884
Also called: Somatrem (genetical recombination) (JAN); Protropin (TN)

Properties:
- Formula: C995H1537N263O301S8
- Exact mass: 22242.0814
- Mol weight: 22255.97
- Type: Peptide
- Sequence: Met Phe Pro Thr Ile Pro Leu Ser Arg Leu Phe Asp Asn Ala Met Leu Arg Ala His Arg Leu His Gln Leu Ala Phe Asp Thr Tyr Gln Glu Phe Glu Glu Ala Tyr Ile Pro Lys Glu Gln Lys Tyr Ser Phe Leu Gln Asn Pro Gln Thr Ser Leu Cys Phe Ser Glu Ser Ile Pro Thr Pro Ser Asn Arg Glu Glu Thr Gln Gln Lys Ser Asn Leu Glu Leu Leu Arg Ile Ser Leu Leu Leu Ile Gln Ser Trp Leu Glu Pro Val Gln Phe Leu Arg Ser Val Phe Ala Asn Ser Ser Val Tyr Gly Ala Ser Asp Ser Asn Val Tyr Asp Leu Leu Lys Asp Leu Glu Glu Gly Ile Gln Thr Leu Met Gly Arg Leu Glu Asp Gly Ser Pro Arg Thr Gly Gly Ile Phe Lys Gln Thr Tyr Ser Lys Phe Asp Thr Asn Ser His Asn Asp Asp Ala Leu Leu Lys Asn Tyr Gly Leu Leu Tyr Cys Phe Arg Lys Asp Met Asp Lys Val Glu Thr Phe Leu Arg Ile Val Gln Cys Arg Ser Val Glu Gly Ser Cys Gly Phe

Efficacy:
- Growth hormone (GH) receptor agonist

Targets:
- GHR

Pathways of the targets:
- Cytokine-cytokine receptor interaction (hsa04060)
- Neuroactive ligand-receptor interaction (hsa04080)

Class:
- Hormonal agent
- DG03170  Growth hormone receptor agonist

Classification:
- Anatomical Therapeutic Chemical (ATC) classification > H SYSTEMIC HORMONAL PREPARATIONS, EXCL. SEX HORMONES AND INSULINS > H01 PITUITARY AND HYPOTHALAMIC HORMONES AND ANALOGUES > H01A ANTERIOR PITUITARY LOBE HORMONES AND ANALOGUES > H01AC Somatropin and somatropin agonists > H01AC02 Somatrem
- Drug groups > Hormonal agent > DG03170  Growth hormone receptor agonist
- Target-based classification of drugs > Signaling molecules and receptors > Cytokine receptors > CSF and other factor receptors > GHR

Comment:
- human growth hormone derivative
- ATC code: H01AC02

Cross-references:
- CAS: 82030-87-3
- PubChem: 47207545
